A drug

[Properties]
* Type: Peptide Modified peptide
* Sequence: HGDGSFSDEX FTILDLLAAR DFINWLIQTK ITD

[Efficacy]
* Glucagon-like peptide 2 receptor agonist

[Targets]
* GLP2R

[Pathways of the targets]
* Neuroactive ligand-receptor interaction (hsa04080)

This drug is Apraglutide (INN).
KEGG drug D12903

[Classification]
* Anatomical Therapeutic Chemical (ATC) classification > A ALIMENTARY TRACT AND METABOLISM > A16 OTHER ALIMENTARY TRACT AND METABOLISM PRODUCTS > A16A OTHER ALIMENTARY TRACT AND METABOLISM PRODUCTS > A16AX Various alimentary tract and metabolism products > A16AX27 Apraglutide
* Target-based classification of drugs > G Protein-coupled receptors > Secretin receptor family > Glucagon > GLP2R

[Comment]
* ATC code: A16AX27
* Chemical structure group: DG03309

[Cross-references]
* CAS: 1295353-98-8
* PubChem: 497621316
